Caption: The proposed mechanism of S-equol in cerebellar development through both genomic and nongenomic actions. S-equol enters the cells and may bind (↓) to the cytoplasmic, nuclear ERs or GPR30 to induce gene transcription, which leads to cell growth and augmentation of dendrite arborization in neurons (A). These effects were suppressed by an ER inhibitor, (i.e., ICI (┴)). On the other hand, S-equol also activated the GPR30 (↓) signaling pathway through the activation of phosphorylation of ERK1/2, enhanced cell proliferation, and induced F-actin rearrangement to increase cell migration in astrocytes (B). These effects were suppressed by the GPR30 inhibitor G15 (┴).
Paper: A Novel Mechanism of S-equol Action in Neurons and Astrocytes: The Possible Involvement of GPR30/GPER1. Winda Ariyani, et al. Int J Mol Sci. 2019 Oct;20(20):5178. PMC6829462, F5
Pathway figure: The proposed mechanism of S-equol in cerebellar development through both genomic and nongenomic actions
